SEC5 (SGD:S000002573)
Organism: Saccharomyces cerevisiae S288C
Type: Gene Ontology causal activity model

Annotated activities:
- SEC5 acts in Golgi to plasma membrane transport [PMID 7026045]
- SEC5 acts in endoplasmic reticulum inheritance [PMID 15583030]
- SEC5 acts in exocytosis [PMID 6996832]
- SEC5 acts in exocyst assembly [PMID 15583030]
- SEC5 has no recorded molecular function [GO_REF:0000015]
Other statements:
- SEC5 (located in cell periphery) [PMID 26928762]
- SEC5 (located in cellular bud neck) [PMID 11595741]
- SEC5 (located in cellular bud tip) [PMID 11595741]
- SEC5 (located in incipient cellular bud site) [PMID 11595741]
- SEC5 (located in mating projection tip) [PMID 19053807]
- SEC5 (located in prospore membrane) [PMID 24390141]
- SEC5 (part of exocyst) [PMID 8978675]